A human disease entry

[Genes]
- EPG5 (ectopic P-granules 5 autophagy tethering factor)

Name of this disease: Vici syndrome
KEGG disease H02133
Also called: Immunodeficiency with cleft lip/palate, cataract, hypopigmentation, and absent corpus callosum
Category: Immune system disease

Vici syndrome is a rare relentlessly progressive congenital multisystem disorder characterised by five principal features of callosal agenesis, cataracts, cardiomyopathy, combined immunodeficiency, and oculocutaneous hypopigmentation. Profound developmental delay, progressive failure to thrive, and acquired microcephaly are almost universal, suggesting an evolving (neuro) degenerative component. In most patients there is additional variable multisystem involvement that may affect virtually any organ system, including lungs, thyroid, liver, and kidneys. A skeletal myopathy is consistently associated. Recent studies identified mutations in the gene EPG5 as the cause of Vici syndrome. EPG5 is involved in autophagy, an evolutionarily conserved lysosomal degradation process that is essential for cell homeostasis.

[Classification]
- Human diseases in ICD-11 classification > 04 Diseases of the immune system > Primary immunodeficiencies > 4A01  Primary immunodeficiencies due to disorders of adaptive immunity

[Cross-references]
- ICD-11: 4A01.1Y
- MeSH: C535566
- OMIM: 242840

[References]
- Dionisi Vici C et al. Agenesis of the corpus callosum, combined immunodeficiency, bilateral cataract, and hypopigmentation in two brothers. Am J Med Genet 29:1-8 (1988) PMID:3344762
- Balasubramaniam S et al. EPG5-Related Vici Syndrome: A Primary Defect of Autophagic Regulation with an Emerging Phenotype Overlapping with Mitochondrial Disorders. JIMD Rep 42:19-29 (2018) doi:10.1007/8904_2017_71
- Byrne S et al. Vici syndrome: a review. Orphanet J Rare Dis 11:21 (2016) doi:10.1186/s13023-016-0399-x
- Ehmke N et al. First description of a patient with Vici syndrome due to a mutation affecting the penultimate exon of EPG5 and review of the literature. Am J Med Genet A 164A:3170-5 (2014) doi:10.1002/ajmg.a.36772
- Cullup T et al. Recessive mutations in EPG5 cause Vici syndrome, a multisystem disorder with defective autophagy. Nat Genet 45:83-7 (2013) doi:10.1038/ng.2497
